# SCO2753 - Streptomycetaceae

Organism: Streptomycetaceae
Source: RegPrecise 3
Regulator type: Transcription factor
Regulation mode: repressor
Genomes: Streptomyces coelicolor A3(2) (5 genes); Streptomyces avermitilis MA-4680 (4 genes); Streptomyces griseus subsp. griseus NBRC 13350 (5 genes); Streptomyces scabiei 87.22 (4 genes)
Most common sites: CATAGAAAGCGCTTGCTGTA, TACAGCAAGCGCTTTCTATG, CCGAGAAAGCGCTTTCCGCC, CATAGAAAGCGCTTGCTGCG, CGCAGCAAGCGCTTTCTATG, TGTAGAAAGCGCTTGCTGTC

Regulated gene orthologs, most conserved first:
- SCO2752 (Predicted glucose-fructose oxidoreductase): 4 of 4 genomes (SCO2752, SAV_5313, SGR_4813, SCAB_58381)
- SCO2751 (Conserved hypothetical protein, potentially related to sugar utilization): 4 of 4 genomes (SCO2751, SAV_5314, SGR_4814, SCAB_58391)
- SCO2750 (Predicted sugar phosphate isomerases/epimerase): 4 of 4 genomes (SCO2750, SAV_5315, SGR_4815, SCAB_58401)
- SCO2753 (Sugar utilization transctriptional regulator, LacI family): 4 of 4 genomes (SCO2753, SAV_5312, SGR_4812, SCAB_58371)
- pel (putative secreted pectate lyase): 2 of 4 genomes (SCO2821, SGR_217)

Biological process: Sugar utilization
Effector: New effector
Regulator family: LacI
